Bone marrow cells
Organism: Homo sapiens
Source: Exocarta, tissue

Members (8):
- CD247, CD63, CD9, HLA-DRA, HLA-E, ITGA2B, LAMP2, TFRC